CTP biosynthesis via de novo pathway in Thermoplasma acidophilum (strain ATCC 25905 / DSM 1728 / JCM 9062 / NBRC 15155 / AMRC-C165)

Class: Pyrimidine metabolism

Sub-pathway: UDP from UMP (UMPK route)
Step 1 of 1: Uridylate kinase, gene pyrH (Ta0486), UniProt Q9HKV7, EC 2.7.4.22
  UMP + ATP = UDP + ADP [RHEA:24400]
  Regulation: Inhibited by UTP.
  Location: Cytoplasm
  Function: Catalyzes the reversible phosphorylation of UMP to UDP.
  Evidence for the pathway: by sequence model

Sub-pathway: CTP from UDP
Step 2 of 2: CTP synthase, gene pyrG (Ta0044), UniProt Q9HM27, EC 6.3.4.2
  UTP + L-glutamine + ATP + H2O = CTP + L-glutamate + ADP + phosphate + 2 H(+) [RHEA:26426]
  L-glutamine + H2O = L-glutamate + NH4(+) [RHEA:15889]
  UTP + NH4(+) + ATP = CTP + ADP + phosphate + 2 H(+) [RHEA:16597]
  Regulation: Allosterically activated by GTP, when glutamine is the substrate; GTP has no effect on the reaction when ammonia is the substrate. The allosteric effector GTP functions by stabilizing the protein conformation that binds the tetrahedral intermediate(s) formed during glutamine hydrolysis. Inhibited by the product CTP, via allosteric rather than competitive inhibition.
  Evidence for the pathway: by sequence model
